EC 1.14.13.225: F-actin monooxygenase (BRENDA)
Synonyms: MICAL, MICAL-1, MICAL-2, MICAL1, Mical2
BRENDA pathways: non-pathway related

Protein in Homo sapiens: MICAL1 (Q8TDZ2) [Zucchini 2011, Vitali 2016]; MICAL1 (Q8TDZ2) (isoform MICAL1, cf. EC 1.6.3.1) [McGarry 2021]; MICAL2 (O94851) [Wang 2021]; studied in [Yoon 2021]; MICAL3 (Q7RTP6) (MICAL3 (Q7RTP6): isoform MICAL3) [Kim 2020]
Natural substrates and products in Homo sapiens: [F-actin]-L-methionine + NADPH + O2 + H+ -> [F-actin]-L-methionine-(R)-S-oxide + NADP+ + H2O [Kim 2020]
Substrates and products in Homo sapiens: the Km for NADPH of the NADPH oxidase reaction is sensitive to ionic strength and type of ions. The apparent kcat (pH 7) is limited by enzyme reduction by NADPH, which occurs without detectable intermediates. The reaction is also sensitive to solvent viscosity [Zucchini 2011]; [F-actin]-L-methionine + NADH + O2 + H+ -> [F-actin]-L-methionine-(R)-S-oxide + NAD+ + H2O [Zucchini 2011]; [F-actin]-L-methionine + NADPH + O2 + H+ -> [F-actin]-L-methionine-(R)-S-oxide + NADP+ + H2O [Zucchini 2011]; [F-actin]-L-methionine + NADPH + O2 + H+ -> [F-actin]-L-methionine-(R)-S-oxide + NADP+ + H2O (product: only 2-3 residues are oxidized in each actin monomer. Several residues, including Met44 and Met47, are modified with similar probability) [Vitali 2016]; MICAL has additionally NADPH oxidase activity that underlies F-actin disassembly simultaneously with the oxidation of NADPH. For MICAL3 containing the FMO and CH domains, the kcat/Km ratio for NADPH oxidase activity increases dramatically on adding F-actin, while the kcat/Km value for MICAL3 lacking the CH domain changes little [Kim 2020]; [F-actin]-L-methionine + NADPH + O2 + H+ -> [F-actin]-L-methionine-(R)-S-oxide + NADP+ + H2O (usage of F-actin from rabbit skeletal muscle purified from G-actin by ultracentrifugation) [Kim 2020]
Cofactors in Homo sapiens: NADH (NADPH is 10fold preferred over NADH) [Zucchini 2011]; NADPH (10fold preferred over NADH) [Zucchini 2011]; FAD [Vitali 2016, Kim 2020]; NADPH [Kim 2020]
Metals and ions in Homo sapiens: Zn2+ (1.6 mol per mol of protein) [Vitali 2016]
Activators (+) in Homo sapiens: F-actin (stimulates NADPH oxidation by increasing kcat and kcat/KNADPH about 5 and 200fold, respectively) [Zucchini 2011]; the catalytic efficiency of MICAL3 increases on adding F-actin only when the CH domain is available [Kim 2020]
Inhibitors (-) in Homo sapiens: glycerol (10%, 2fold increase in Km for NADPH) [Zucchini 2011]; NaCl (0.1 M, 20fold increase in Km for NADPH) [Zucchini 2011]
KM in Homo sapiens: for NADPH (the Km for NADPH of the NADPH oxidase reaction is sensitive to ionic strength and type of ions. pH 7.0, 25°C) [Zucchini 2011]; 0.028 mM for NADPH (pH 7.0, 25°C) [Zucchini 2011]; 0.093 mM for NADPH (pH 7.0, 25°C, presence of 10% glycerol) [Zucchini 2011]; 0.499 mM for NADPH (pH 7.0, 25°C, presence of 0.1 M NaCl) [Zucchini 2011]; 0.58 mM for NADH (pH 7.0, 25°C) [Zucchini 2011]; 0.019 mM for NADPH (isolated monooxygenase-like domain, pH 7.0, 25°C) [Vitali 2016]; 0.03 mM for [F-actin]-L-methionine (wild-type, pH 7.0, 25°C) [Vitali 2016]; 0.134 mM for NADPH (truncated form comprising the MO and CH domains, pH 7.0, 25°C) [Vitali 2016]; 0.23 mM for NADPH (truncated form comprising the MO, CH and LIM domains, pH 7.0, 25°C) [Vitali 2016]; 0.375 mM for NADPH (wild-type, pH 7.0, 25°C) [Vitali 2016]; Michaelis-Menten kinetics [Kim 2020]; 0.2669 mM for [F-actin]-L-methionine (pH 8.0, 25°C, recombinant hMICAL3FMOCH) [Kim 2020]; 0.5438 mM for [F-actin]-L-methionine (recombinant MICAL3 containing the FMO and CH domains, pH 7.5, 25°C) [Kim 2020]; 0.8172 mM for [F-actin]-L-methionine (recombinant MICAL3 lacking the CH domain, pH 7.5, 25°C) [Kim 2020]; 1.264 mM for [F-actin]-L-methionine (pH 8.0, 25°C, recombinant hMICAL3FMO) [Kim 2020]; 1.438 mM for [F-actin]-L-methionine (pH 8.0, 25°C, recombinant hMICAL3FMOCHDELTA213,530) [Kim 2020]
kcat in Homo sapiens: 0.28 s-1 for NADH (pH 7.0, 25°C) [Zucchini 2011]; 2.6 s-1 for NADPH (pH 7.0, 25°C, presence of 0.1 M NaCl) [Zucchini 2011]; 2.9 s-1 for NADPH (pH 7.0, 25°C, presence of 10% glycerol) [Zucchini 2011]; 4 s-1 for NADPH (pH 7.0, 25°C) [Zucchini 2011]; 0.28 s-1 for NADPH (wild-type, pH 7.0, 25°C) [Vitali 2016]; 2.5 s-1 for NADPH (truncated form comprising the MO and CH domains, pH 7.0, 25°C) [Vitali 2016]; 3.1 s-1 for NADPH (isolated monooxygenase-like domain, pH 7.0, 25°C) [Vitali 2016]; 3.5 s-1 for NADPH (truncated form comprising the MO, CH and LIM domains, pH 7.0, 25°C) [Vitali 2016]; 0.0006 s-1 for [F-actin]-L-methionine (pH 8.0, 25°C, recombinant hMICAL3FMOCH) [Kim 2020]; 0.0024 s-1 for [F-actin]-L-methionine (recombinant MICAL3 lacking the CH domain, pH 7.5, 25°C) [Kim 2020]; 0.0031 s-1 for [F-actin]-L-methionine (pH 8.0, 25°C, recombinant hMICAL3FMO) [Kim 2020]; 0.0033 s-1 for [F-actin]-L-methionine (pH 8.0, 25°C, recombinant hMICAL3FMOCHDELTA213,530) [Kim 2020]; 0.0169 s-1 for [F-actin]-L-methionine (recombinant MICAL3 containing the FMO and CH domains, pH 7.5, 25°C) [Kim 2020]
kcat/KM in Homo sapiens: 0.48 mM-1 s-1 for NADH (pH 7.0, 25°C) [Zucchini 2011]; 5.2 mM-1 s-1 for NADPH (pH 7.0, 25°C, presence of 0.1 M NaCl) [Zucchini 2011]; 31.2 mM-1 s-1 for NADPH (pH 7.0, 25°C, presence of 10% glycerol) [Zucchini 2011]; 143 mM-1 s-1 for NADPH (pH 7.0, 25°C) [Zucchini 2011]; 0.75 mM-1 s-1 for NADPH (wild-type, pH 7.0, 25°C) [Vitali 2016]; 15.3 mM-1 s-1 for NADPH (truncated form comprising the MO, CH and LIM domains, pH 7.0, 25°C) [Vitali 2016]; 18.5 mM-1 s-1 for NADPH (truncated form comprising the MO and CH domains, pH 7.0, 25°C) [Vitali 2016]; 163 mM-1 s-1 for NADPH (isolated monooxygenase-like domain, pH 7.0, 25°C) [Vitali 2016]; 0.00225 mM-1 s-1 for [F-actin]-L-methionine (pH 8.0, 25°C, recombinant hMICAL3FMOCH) [Kim 2020]; 0.0023 mM-1 s-1 for [F-actin]-L-methionine (pH 8.0, 25°C, recombinant hMICAL3FMOCHDELTA213,530) [Kim 2020]; 0.00245 mM-1 s-1 for [F-actin]-L-methionine (pH 8.0, 25°C, recombinant hMICAL3FMO) [Kim 2020]; 0.0029 mM-1 s-1 for [F-actin]-L-methionine (recombinant MICAL3 lacking the CH domain, pH 7.5, 25°C) [Kim 2020]; 0.031 mM-1 s-1 for [F-actin]-L-methionine (recombinant MICAL3 containing the FMO and CH domains, pH 7.5, 25°C) [Kim 2020]
Function in Homo sapiens: physiological function (MICAL1 gene disruption in MDA-MB-231 cells knocks out protein expression, which affects F-actin organization, cell size and motility. MICAL1 deletion significantly affects the expression of over 700 genes, with the majority being reduced in their expression levels. Receptor regulator activity is the most significant negatively enriched molecular function gene set. MICAL1 deletion on is also associated with changes in the expression of several serum-response factor regulated genes. MICAL1 disruption attenuates breast cancer tumour growth in vivo) [McGarry 2021]; physiological function splicing isoform MICAL2PV is a tunneling nanotubes (TNT) regulator that suppresses TNT formation and modulates mitochondrial distribution. MICAL2PV interacts with mitochondrial Rho GTPase Miro2 and regulates subcellular mitochondrial trafficking. Downregulation of MICAL2PV enhances survival of cells treated with chemotherapeutical drugs. The monooxygenase domain of MICAL2PV is required for its activity to inhibit TNT formation by depolymerizing F-actin [Wang 2021]; malfunction (the catalytic efficiency of MICAL3 increases on adding F-actin only when the CH domain is available. But this does not occur when two residues, Glu213 and Arg530, are mutated in the FMO and CH domains, respectively) [Kim 2020]; the catalytic efficiency of MICAL3 increases on adding F-actin only when the CH domain is available. MICAL3 is structurally highly similar to isozyme MICAL1, which suggests that they may adopt the same catalytic mechanism, but the difference in the relative position of the CH domain produces a difference in F-actin substrate specificity. Interaction analysis of the binding site between the CH domain and the FMO domain in human MICAL3, modeling, overview. The FMO-CH interaction in hMICAL3 is required to increase the catalytic efficiency by conferring specific binding to F-actin. The FMO domain that exhibits monooxygenase activity is localized at the N-terminus of MICAL and is highly conserved among species. The CH domain that is usually found in actin binding proteins is adjacent to the FMO domain and is also highly conserved. CH domains are classified into three types: types 1, 2, and 3. Whereas type 3 CH domains are mainly found in regulatory proteins associated with muscle contraction and signaling proteins, type 1 and 2 CH domains are usually found in cytoskeletal proteins. MICALs have a typical type 2 CH domain [Kim 2020]; physiological function (MICAL isozymes are involved in actin cytoskeleton reorganization through methionine oxidation. The enzyme functions in F-actin disassembly) [Kim 2020]
Localisation in Homo sapiens: cytoplasm [Vitali 2016]; nucleus [Kim 2020]
Source tissue in Homo sapiens: MDA-MB-231 cell [McGarry 2021]; A-549 cell [Wang 2021]; NCI-H1299 cell [Wang 2021]; skeletal muscle [Kim 2020]
Variants in Homo sapiens: expression of truncated forms lacking the C-terminal, LIM and/or calponin homology CH regions. The CH, LIM and C-terminal regions lead to an increase of KmNADPH. The C-terminus also determines an about 10fold decrease of kcat [Vitali 2016]; E213G (site-directed mutagenesis in the FMO domain) [Kim 2020]; E213G/R530G (site-directed mutagenesis) [Kim 2020]; construction of enzyme mutants hMCAL3FMOCH, hMICAL3FMO and hMICAL3FMOCHDELTA213,530. The truncated form containing the FMO and CH domains is much more soluble than the full-length form but still retains catalytic activity for F-actin disassembly [Kim 2020]; R530G (site-directed mutagenesis in the CH domain) [Kim 2020]
Subunits in Homo sapiens: homodimer (2 * 40000, about, SDS-PAGE) [Kim 2020]; human MICAL3 contains the flavin-containing monooxygenase (FMO) and calponin-homology (CH) domains, and has an FAD/NADP-binding Rossmann-fold domain for monooxygenase activity like MICAL1, structure comparisons of isozymes MICAL3 and MICAL1. The FMO and CH domains of both isozymes MICAL3 and MICAL1 are highly similar in structure, but superimposition of the two structures shows a different relative position of the CH domain in the asymmetric unit. The catalytic efficiency of MICAL3 dramatically increases on adding F-actin only when the CH domain is available [Kim 2020]
Molecular weight in Homo sapiens: 79400 Da (recombinant His-tagged enzyme, gel filtration) [Kim 2020]
pH optimum in Homo sapiens: 8 (assay at) [Kim 2020]
Temperature optimum in Homo sapiens: 25 °C (assay at) [Kim 2020]
Crystal structure in Homo sapiens: MICAL3 has an FAD/NADP-binding Rossmann-fold domain for monooxygenase activity. The flavin-containing monooxygenase (FMO) and calponin-homology (CH) domains of both MICAL3 and MICAL1 are highly similar in structure, but a different relative position of the calponin-homology domain in the asymmetric unit [Kim 2020]; purified recombinant His-tagged wild-type and mutant MICAL3 variants, sitting drop vapor diffusion method, method optimization, mixing of 500 nl of 25 mg/ml protein in 50 mM Tris, pH 8.5, 100 mM NaCl, 1 mM 1,4-dithiothreitol, 1% glycerol, with 500 nl of crystallization solution containing 0.1 M bicine-NaOH, pH 9.2, 7% v/v MPD, one day, X-ray diffraction structure determination and analysis at 1.9-2.3 A resolution [Kim 2020]
Cloning in Homo sapiens: gene MICAL3, hMICAL3FMOCH, hMICAL3FMO, and hMICAL3FMODCHELTA213,530 are cloned into the pET-28b plasmid, recombinant overexpression of His-tagged wild-type and mutant enzymes in Escherichia coli strain Rosetta 2 pLysS [Kim 2020]
Purification in Homo sapiens: recombinant His-tagged wild-type and mutant enzymes from Escherichia coli strain Rosetta 2 pLysS by nickel affinity chromatography, ultrafiltration, and gel filtration [Kim 2020]
Application in Homo sapiens: medicine (elevated MICAL1 gene expression is observed in invasive breast cancer samples from human patients relative to normal tissue, while MICAL1 amplification or point mutations are associated with reduced progression free survival) [McGarry 2021]; synthesis protocol for obtaining high levels of recombinant protein for the redox only portion of Mical. Cold adapted chaperonins alone do not work well for expressing the Mical redox domain, while the use and removal of solubility tags destabilizes. Low-temperature expression, chaperonins and no solubility tag lead to enhanced expression [Yoon 2021]
Names used in Homo sapiens: MICAL-1 [Zucchini 2011]; MICAL1 [Zucchini 2011]; MICAL1 (cf. EC 1.6.3.1) [McGarry 2021]; MICAL2PV [Wang 2021]; MICAL [Yoon 2021]; MICAL3 [Kim 2020]

Protein in Mus musculus: Mical2 (Q8BML1) [McDonald 2013]; Mical1 (Q8VDP3) [Alqassim 2016]; Mical2 (Q8BML1) (isoform MICAL2) [Giarratana 2020]
Substrates and products in Mus musculus: the reductive half-reaction of the mical2 hydroxylase domain is stimulated by F-actin. In the absence of actin, NADPH reduces the flavin relatively slowly. Actin speeds that reaction significantly. The separate monooxygenase domain has the classic regulatory behavior of flavin-dependent aromatic hydroxylases (Class A monooxygenases) with slow reduction of the flavin when the substrate to be oxygenated is absent [McDonald 2013]; [F-actin]-L-methionine + NADPH + O2 + H+ -> [F-actin]-L-methionine-(R)-S-oxide + NADP+ + H2O [McDonald 2013, Alqassim 2016]
Cofactors in Mus musculus: NADH (strong preference for NADPH over NADH caused by a large difference in binding) [McDonald 2013]; NADPH (strong preference for NADPH over NADH caused by a large difference in binding. Mical22 is specific for the proR hydride of NADPH, with a 4.8fold kinetic isotope effect) [McDonald 2013]
Function in Mus musculus: physiological function (MICAL2 is essential for skeletal muscle homeostasis and functionality. Lack of MICAL2 results in muscle actin defects. MICAL2 upregulation shows a positive impact on skeletal and cardiac muscle commitments) [Giarratana 2020]
Localisation in Mus musculus: nucleus (MICAL2 localizes in the nucleus of acute and chronic regenerating muscle fibers) [Giarratana 2020]
Source tissue in Mus musculus: C2C12 cell (C2C12 and satellite cells require MICAL2 for myogenic differentiation) [Giarratana 2020]; muscle (MICAL2 localizes in the nucleus of acute and chronic regenerating muscle fibers) [Giarratana 2020]; pluripotent stem cell (MICAL2 expression increases during myogenic differentiation of adult and pluripotent stem cells) [Giarratana 2020]; satellite cell (C2C12 and satellite cells require MICAL2 for myogenic differentiation) [Giarratana 2020]
Crystal structure in Mus musculus: structure of a fragment of MICAL-1 containing the monooxygenase and the calponin homology domains. The calponin homology domain, loosely connected to the monooxygenase domain by a flexible linker and is far away from the catalytic site, couples F-actin to the enhancement of redox activity of MICALMO-CH by a cooperative mechanism involving a trans interaction between adjacently bound molecules [Alqassim 2016]
Names used in Mus musculus: MICAL-2 [McDonald 2013]; Mical2 [McDonald 2013, Giarratana 2020]; MICAL1 [Alqassim 2016]

Protein in Drosophila melanogaster: Mical (Q86BA1) [Hung 2013, Grintsevich 2016, Hung 2010, Hung 2011]
Natural substrates and products in Drosophila melanogaster: [F-actin]-L-methionine + NADPH + O2 + H+ -> [F-actin]-L-methionine-(R)-S-oxide + NADP+ + H2O (product: Mical post-translationally oxidizes the methionine 44 residue within the D-loop of actin, simultaneously severing filaments and decreasing polymerization) [Hung 2011]
Activators (+) in Drosophila melanogaster: cofilin (cofilin enhances Mical-mediated actin filament disassembly. Mical and cofilin synergize to drive Semaphorin-Plexin repulsive signalling and axon guidance) [Grintsevich 2016]; F-actin (actin regulatory protein cofilin strongly suppresses the ability of F-actin to trigger Mical-mediated NADPH consumption) [Grintsevich 2016]
Function in Drosophila melanogaster: physiological function (Mical oxidizes actin stereo-specifically to generate actin Met-44-R-sulfoxide. Methionine sulfoxide reductase enzyme SelR opposes Mical redox activity and Semaphorin/Plexin repulsion to direct multiple actin-dependent cellular behaviors in vivo) [Hung 2013]; physiological function (F-actin is efficiently dismantled through a post-translational-mediated synergism between cofilin and the actin-oxidizing enzyme Mical. Mical-mediated oxidation of actin improves cofilin binding to filaments, where their combined effect dramatically accelerates F-actin disassembly compared with either effector alone. This synergism is also necessary and sufficient for F-actin disassembly in vivo, magnifying the effects of both Mical and cofilin on cellular remodelling, axon guidance and Semaphorin-Plexin repulsion) [Grintsevich 2016]; physiological function (Mical is both necessary and sufficient for semaphorin-plexin mediated F-actin reorganization in vivo. Mical directly binds F-actin and disassembles both individual and bundled actin filaments. Mical utilizes its redox activity to alter F-actin dynamics in vivo and in vitro) [Hung 2010]; physiological function (F-actin is a direct and specific substrate for Mical. The reaction alters actin at a specific amino acid residue disrupting actin-actin associations and fragmenting filaments. The modified actin no longer polymerizes normally. Mical modifies the pointed-end of actin proteins, and not the fast-growing, membrane-proximal barbed-end. Therefore actin reassembly and branching follows Semaphorin/Plexin/Mical-mediated F-actin collapse) [Hung 2011]

References:
[Zucchini 2011] Zucchini, D.; Caprini, G.; Pasterkamp, R.J.; Tedeschi, G.; Vanoni, M.A. Kinetic and spectroscopic characterization of the putative monooxygenase domain of human MICAL-1 (2011), Arch. Biochem. Biophys., 515, 1-13.
[Vitali 2016] Vitali, T.; Maffioli, E.; Tedeschi, G.; Vanoni, M.A. Properties and catalytic activities of MICAL1, the flavoenzyme involved in cytoskeleton dynamics, and modulation by its CH, LIM and C-terminal domains (2016), Arch. Biochem. Biophys., 593, 24-37.
[McDonald 2013] McDonald, C.A.; Liu, Y.Y.; Palfey, B.A. Actin stimulates reduction of the MICAL-2 monooxygenase domain (2013), Biochemistry, 52, 6076-6084.
[Hung 2013] Hung, R.J.; Spaeth, C.S.; Yesilyurt, H.G.; Terman, J.R. SelR reverses Mical-mediated oxidation of actin to regulate F-actin dynamics (2013), Nat. Cell Biol., 15, 1445-1454.
[Grintsevich 2016] Grintsevich, E.E.; Yesilyurt, H.G.; Rich, S.K.; Hung, R.J.; Terman, J.R.; Reisler, E. F-actin dismantling through a redox-driven synergy between Mical and cofilin (2016), Nat. Cell Biol., 18, 876-885.
[Hung 2010] Hung, R.J.; Yazdani, U.; Yoon, J.; Wu, H.; Yang, T.; Gupta, N.; Huang, Z.; van Berkel, W.J.; Terman, J.R. Mical links semaphorins to F-actin disassembly (2010), Nature, 463, 823-827.
[Alqassim 2016] Alqassim, S.S.; Urquiza, M.; Borgnia, E.; Nagib, M.; Amzel, L.M.; Bianchet, M.A. Modulation of MICAL monooxygenase activity by its calponin homology domain: structural and mechanistic insights (2016), Sci. Rep., 6, 22176.
[Hung 2011] Hung, R.J.; Pak, C.W.; Terman, J.R. Direct redox regulation of F-actin assembly and disassembly by Mical (2011), Science, 334, 1710-1713.
[McGarry 2021] McGarry, D.J.; Armstrong, G.; Castino, G.; Mason, S.; Clark, W.; Shaw, R.; McGarry, L.; Blyth, K.; Olson, M.F. MICAL1 regulates actin cytoskeleton organization, directional cell migration and the growth of human breast cancer cells as orthotopic xenograft tumours (2021), Cancer Lett., 519, 226-236 .
[Giarratana 2020] Giarratana, N.; Conti, F.; La Rovere, R.; Gijsbers, R.; Carai, P.; Duelen, R.; Vervliet, T.; Bultynck, G.; Ronzoni, F.; Piciotti, R.; Costamagna, D.; Fulle, S.; Barravecchia, I.; Angeloni, D.; Torrente, Y.; Sampaolesi, M. MICAL2 is essential for myogenic lineage commitment (2020), Cell Death Dis., 11, 654.
[Wang 2021] Wang, F.; Chen, X.; Cheng, H.; Song, L.; Liu, J.; Caplan, S.; Zhu, L.; Wu, J.Y. MICAL2PV suppresses the formation of tunneling nanotubes and modulates mitochondrial trafficking (2021), EMBO Rep., 22, e52006 .
[Yoon 2021] Yoon, J.; Wu, H.; Hung, R.J.; Terman, J.R. Enhanced production of the Mical redox domain for enzymology and F-actin disassembly assays (2021), Int. J. Mol. Sci., 22, 1991 .
[Kim 2020] Kim, J.; Lee, H.; Roh, Y.J.; Kim, H.U.; Shin, D.; Kim, S.; Son, J.; Lee, A.; Kim, M.; Park, J.; Hwang, S.Y.; Kim, K.; Lee, Y.K.; Jung, H.S.; Hwang, K.Y.; Lee, B.C. Structural and kinetic insights into flavin-containing monooxygenase and calponin-homology domains in human MICAL3 (2020), IUCrJ, 7, 90-99 .